MNXR174633: Mg2+-ATPase

Reaction: H(+) [side 1] + 1-(13Z-docosenoyl)-2-(9Z-octadecenoyl)-sn-glycero-3-phosphocholine [side 2] + ADP [side 1] + phosphate [side 1] = 1-(13Z-docosenoyl)-2-(9Z-octadecenoyl)-sn-glycero-3-phosphocholine [side 1] + ATP [side 1] + H2O [side 1]
Mass and charge balanced. Transport between compartments.
Compounds:
- H(+) (MNXM1; mnx:PROTON), H, charge 1, SMILES [H+]
- 1-(13Z-docosenoyl)-2-(9Z-octadecenoyl)-sn-glycero-3-phosphocholine (MNXM32630; slm:000009160), C48H92NO8P, charge 0, SMILES CCCCCCCC/C=C\CCCCCCCCCCCC(=O)OC[C@H](COP(=O)([O-])OCC[N+](C)(C)C)OC(=O)CCCCCCC/C=C\CCCCCCCC
- ADP (MNXM40333; chebi:456216), C10H12N5O10P2, charge -3, SMILES NC1=NC=NC2=C1N=CN2[C@@H]1O[C@H](COP(=O)([O-])OP(=O)([O-])[O-])[C@@H](O)[C@H]1O
- phosphate (MNXM9; chebi:43474), HO4P, charge -2, SMILES [H]OP(=O)([O-])[O-]
- ATP (MNXM3; chebi:30616), C10H12N5O13P3, charge -4, SMILES NC1=NC=NC2=C1N=CN2[C@@H]1O[C@H](COP(=O)([O-])OP(=O)([O-])OP(=O)([O-])[O-])[C@@H](O)[C@H]1O
- H2O (WATER; mnx:WATER), H2O, charge 0, SMILES [H]O[H]
EC numbers: 3.6.3.1 (Transferred entry: 7.6.2.1)

The same reaction in each source database:
- ModelSEED rxn18306 (Mg2+-ATPase; 3.6.3.1-RXN.ce.metaexp.CPD-8378_CPD-8378; ATP phosphohydrolase (phospholipid-flipping); aminophospholipid-transporting ATPase; flippase; phospholipid-translocating ATPase): H2O [inside] + ATP [inside] + 1-(13Z-docosenoyl)-2-(9Z-octadecenoyl)-sn-glycero-3-phosphocholine [inside] = ADP [inside] + Phosphate [inside] + H+ [inside] + 1-(13Z-docosenoyl)-2-(9Z-octadecenoyl)-sn-glycero-3-phosphocholine [outside]
